Pathway figure: A feedforward mechanism in TGFB signaling
Paper: H19X-encoded miR-424(322)/-503 cluster: emerging roles in cell differentiation, proliferation, plasticity and metabolism. Fan Wang, et al. Cell Mol Life Sci. 2019;76(5):903-920. PMC6394552, F4
Automatic matches of the figure's words to Homo sapiens gene names (unchecked): SMAD2, SMURF2, SMURF1, SMAD7, SMAD3, SMAD4, TGFBR1

Caption: A feedforward mechanism in TGF-β signaling. miR-424(322)/-503 are direct downstream targets of the TGF-β/SMAD2/3 signaling pathway. They inhibit the expression of I-SMAD (SMAD7) and SMAD-specific E3 ubiquitin protein ligases (SMURF1/2), therefore effectively activate SMAD2/3 and amplify TGF-β signaling
